Automatic matches of the figure's words to Homo sapiens gene names (unchecked): HSPB1, IAPP, HSPA8, MAPKAPK5, DNAJB1, UBE2G2, STIP1, PPP3CA, STUB1, CLU

Caption: Schematic figure showing an overview of interactions between proteins involved in HSP and associated stress-response pathways in response to hypoglycemia. These interactions decide the fate of the downstream signaling pathway. The HSPs and associated proteins interact with the cell surface receptors and/or with each other in response to different stimuli, including accumulated unfolded/misfolded proteins, hormones and cellular/environmental stress (including hypoglycemia) (as indicated by upward red arrows) and regulate different molecules affecting a spectrum of biological functions such as apoptosis, autophagy, cell migration and alterations in the immune response. Schematic created using Biorender (https://biorender.com).
Paper: Impact of severe hypoglycemia on the heat shock and related protein response. Alexander S. Atkin, et al. Sci Rep. 2021;11:17057. PMC8382834, F1
Pathway figure: Impact of severe hypoglycemia on the heat shock and related protein response
